# light-independent protochlorophyllide reductase subunit L
KEGG ortholog K04037
Symbol: chlL
EC: 1.3.7.7

[Reactions catalysed]
* Chlorophyllide + Oxidized ferredoxin + 2 ADP + 2 Orthophosphate <=> Protochlorophyllide + Reduced ferredoxin + 2 ATP + 2 H2O (R06282)

[Pathways]
* Porphyrin metabolism (map00860)
* Metabolic pathways (map01100)
* Biosynthesis of secondary metabolites (map01110)

[Functional classification]
* Enzymes > 1. Oxidoreductases > 1.3  Acting on the CH-CH group of donors > 1.3.7  With an iron-sulfur protein as acceptor > 1.3.7.7  ferredoxin:protochlorophyllide reductase (ATP-dependent)

[Genes in model organisms]
* Synechocystis sp. PCC 6803: chlL

[Cross-references]
* COG: COG1348

[References]
* Yang ZM and Bauer CE. Rhodobacter capsulatus genes involved in early steps of the bacteriochlorophyll biosynthetic pathway. J Bacteriol 172:5001-10 (1990) PMID:2203738
* Muraki N et al. X-ray crystal structure of the light-independent protochlorophyllide reductase. Nature 465:110-4 (2010) doi:10.1038/nature08950
